MNXR182046: quinone reductase

Reaction: demethylmenaquinone-12 + H(+) + NADPH = NADP(+) + 2-demethylmenaquinol-12
Mass and charge balanced.
EC numbers: 1.6.5.2 (NAD(P)H dehydrogenase (quinone))

The same reaction in each source database:
- ModelSEED rxn36806 (quinone reductase; DT-diaphorase; NAD(P)H dehydrogenase; NAD(P)H dehydrogenase (quinone); NAD(P)H menadione reductase; NAD(P)H-quinone dehydrogenase; NAD(P)H-quinone oxidoreductase; NAD(P)H2 dehydrogenase (quinone); NAD(P)H: (quinone-acceptor)oxidoreductase; NAD(P)H: menadione oxidoreductase; NAD(P)H:(quinone-acceptor) oxidoreductase; NAD(P)H:quinone oxidoreductase; NADH-menadione reductase; NQO1; NQOR-RXN.c.metaexp.CPD-12121_CPD-9970_NADP_NADPH; QR1; dehydrogenase, reduced nicotinamide adenine dinucleotide (phosphate, quinone); diaphorase; flavoprotein NAD(P)H-quinone reductase; menadione oxidoreductase; menadione reductase; naphthoquinone reductase; p-benzoquinone reductase; phylloquinone reductase; reduced NAD(P)H dehydrogenase; reduced nicotinamide-adenine dinucleotide (phosphate) dehydrogenase; viologen accepting pyridine nucleotide oxidoreductase; vitamin K reductase; vitamin-K reductase): NADPH + H+ + DMK-12 = NADP + demethylmenaquinol-12
- ModelSEED rxn36882 (quinone reductase; DT-diaphorase; NAD(P)H dehydrogenase; NAD(P)H dehydrogenase (quinone); NAD(P)H menadione reductase; NAD(P)H-quinone dehydrogenase; NAD(P)H-quinone oxidoreductase; NAD(P)H2 dehydrogenase (quinone); NAD(P)H: (quinone-acceptor)oxidoreductase; NAD(P)H: menadione oxidoreductase; NAD(P)H:(quinone-acceptor) oxidoreductase; NAD(P)H:quinone oxidoreductase; NADH-menadione reductase; NQO1; NQOR-RXN.d.metaexp.CPD-12121_CPD-9970_NADP_NADPH; QR1; dehydrogenase, reduced nicotinamide adenine dinucleotide (phosphate, quinone); diaphorase; flavoprotein NAD(P)H-quinone reductase; menadione oxidoreductase; menadione reductase; naphthoquinone reductase; p-benzoquinone reductase; phylloquinone reductase; reduced NAD(P)H dehydrogenase; reduced nicotinamide-adenine dinucleotide (phosphate) dehydrogenase; viologen accepting pyridine nucleotide oxidoreductase; vitamin K reductase; vitamin-K reductase): NADPH + H+ + DMK-12 = NADP + demethylmenaquinol-12
